# hsa-miR-125a
Organism: Homo sapiens
Identifier: MIMAT0000443

Regulation collected from pathway and interaction resources:
1. EGR1 (Early growth response protein 1) regulates transcription of hsa-miR-125a [TransmiR; PMID 20811575, 25725290]
2. ETV4 (ETS translocation variant 4) represses transcription of hsa-miR-125a [TransmiR; PMID 24913817]
3. GATA3 (Trans-acting T-cell-specific transcription factor GATA-3) induces transcription of hsa-miR-125a [TransmiR; PMID 26424054]
4. KDM5B (Lysine-specific demethylase 5B) represses transcription of hsa-miR-125a [TransmiR; PMID 21969366]
5. NFATC1 (Nuclear factor of activated T-cells, cytoplasmic 1) represses transcription of hsa-miR-125a [TransmiR; PMID 24360988]
6. RELA (Transcription factor p65) induces transcription of hsa-miR-125a [TransmiR; PMID 25601191]
7. TLR2 (Toll-like receptor 2) regulates transcription of hsa-miR-125a [TransmiR; PMID 22114673]
8. TP53 (Cellular tumor antigen p53) induces transcription of hsa-miR-125a [TransmiR; PMID 26389681]